Pathway figure: SCFBeta-TRCP-mediated degradation of NEDD4 inhibits tumorigenesis through modulating the PTEN/Akt signaling pathway
Paper: SCFβ-TRCP-mediated degradation of NEDD4 inhibits tumorigenesis through modulating the PTEN/Akt signaling pathway. Jia Liu, et al. Oncotarget. 2014 Feb;5(4):1026-1037. PMC4011580, F6
Automatic matches of the figure's words to Homo sapiens gene names (unchecked): PTEN, NEDD4, RBX1, SKP1

Caption: . A proposed model for how bypassing SCFβ-TRCP-mediated ubiquitination and degradation of the NEDD4 oncoprotein might promote tumorigenesis in part through elevating the Akt oncogenic signaling pathway by downregulating the PTEN tumor suppressor.
